acetaldehyde:NAD+ oxidoreductase (CoA-acetylating)
KEGG reaction R00228

Equation
Acetaldehyde + CoA + NAD+ <=> Acetyl-CoA + NADH + H+

Compounds
NAD+ (C00003, C21H28N7O14P2)
NADH (C00004, C21H29N7O14P2)
CoA (C00010, C21H36N7O16P3S)
Acetyl-CoA (C00024, C23H38N7O17P3S)
H+ (C00080, H)
Acetaldehyde (C00084, C2H4O)

Substrate-product pairs
NAD+ / NADH (RC00001)
CoA / Acetyl-CoA (RC00004)
Acetyl-CoA / Acetaldehyde (RC01195)

Pathways
Phenylalanine metabolism (map00360)
Benzoate degradation (map00362)
Pyruvate metabolism (map00620)
Dioxin degradation (map00621)
Xylene degradation (map00622)
Metabolic pathways (map01100)
Microbial metabolism in diverse environments (map01120)
Degradation of aromatic compounds (map01220)

Modules
Trans-cinnamate degradation, trans-cinnamate => acetyl-CoA (M00545)
Catechol meta-cleavage, catechol => acetyl-CoA / 4-methylcatechol => propanoyl-CoA (M00569)

Enzymes
acetaldehyde dehydrogenase (acetylating) (EC 1.2.1.10)

Orthologs
acetaldehyde dehydrogenase (acetylating) (K00132)
aldehyde dehydrogenase (eutE, K04021): E. coli eutE
acetaldehyde dehydrogenase / alcohol dehydrogenase (adhE, K04072): E. coli adhE
acetaldehyde dehydrogenase (mhpF, K04073): E. coli mhpF
acetaldehyde/propanal dehydrogenase (bphJ, xylQ, K18366)

Cross-references
RHEA: 23291
